Minocycline (USAN/INN)
KEGG drug D05045

Properties:
* Formula: C23H27N3O7
* Exact mass: 457.1849
* Mol weight: 457.48

Efficacy:
* Antibacterial, Protein biosynthesis inhibitor

Targets:
* 30S ribosomal subunit

Pathways of the targets:
* Ribosome (ko03010)

Class:
* Antibacterial
* DG01197  Tetracycline antibiotic

Classification:
* Anatomical Therapeutic Chemical (ATC) classification > A ALIMENTARY TRACT AND METABOLISM > A01 STOMATOLOGICAL PREPARATIONS > A01A STOMATOLOGICAL PREPARATIONS > A01AB Antiinfectives and antiseptics for local oral treatment > A01AB23 Minocycline
* Anatomical Therapeutic Chemical (ATC) classification > D DERMATOLOGICALS > D10 ANTI-ACNE PREPARATIONS > D10A ANTI-ACNE PREPARATIONS FOR TOPICAL USE > D10AF Antiinfectives for treatment of acne > D10AF07 Minocycline
* Anatomical Therapeutic Chemical (ATC) classification > J ANTIINFECTIVES FOR SYSTEMIC USE > J01 ANTIBACTERIALS FOR SYSTEMIC USE > J01A TETRACYCLINES > J01AA Tetracyclines > J01AA08 Minocycline
* Drug groups > Antibacterial > DG01197  Tetracycline antibiotic > DG00009  Minocycline
* Antimicrobials > Antibacterials > Protein biosynthesis inhibitor > Tetracycline

Comment:
* Same as: C07225
* ATC code: A01AB23 D10AF07 J01AA08
* Chemical structure group: DG00009
* Product (DG00009): D00850<JP/US>

Cross-references:
* CAS: 10118-90-8
* PubChem: 47206772
* PDB-CCD: MIY[PDBj]
* LigandBox: D05045
* NIKKAJI: J8.983D
